Reaction: CPLX0-7619 (MNXM507129) = G7137-MONOMER (MNXM521732) + Co(2+) (MNXM90960)
Not balanced or not checked.
Compounds:
- CPLX0-7619 (MNXM507129; seedM:cpd29120)
- G7137-MONOMER (MNXM521732; seedM:cpd29276)
- Co(2+) (MNXM90960; chebi:48828), Co, charge 2, SMILES [Co+2]

The same reaction in each source database:
- ModelSEED: Co2+ + G7137-MONOMER = CPLX0-7619

Names: RXN0-5251.c

Source identifiers: ModelSEED rxn28689
MetaNetX MNXR178443
